A pathway curated in 11 organisms.

Members:
- Pancreatic lipase-related protein 2 (EC 3.1.1.26, 3.1.1.3), 7 proteins: a triacylglycerol + H2O = a diacylglycerol + a fatty acid + H(+); a 1,2-diacyl-3-O-(beta-D-galactosyl)-sn-glycerol + 2 H2O = 3-beta-D-galactosyl-sn-glycerol + 2 a fatty acid + 2 H(+); 1,2,3-tri-(9Z-octadecenoyl)-glycerol + H2O = di-(9Z)-octadecenoylglycerol + (9Z)-octadecenoate + H(+); di-(9Z)-octadecenoylglycerol + H2O = (9Z-octadecenoyl)-glycerol + (9Z)-octadecenoate + H(+); (9Z-octadecenoyl)-glycerol + H2O = glycerol + (9Z)-octadecenoate + H(+); 1-(9Z-octadecenoyl)-glycerol + H2O = glycerol + (9Z)-octadecenoate + H(+); 1,2,3-tripropanoylglycerol + H2O = dipropanoylglycerol + propanoate + H(+); 1,2,3-tributanoylglycerol + H2O = dibutanoylglycerol + butanoate + H(+); 1,2,3-trioctanoylglycerol + H2O = dioctanoylglycerol + octanoate + H(+); 1,2-didecanoylglycerol + H2O = decanoylglycerol + decanoate + H(+); long chain 1,2-diacyl-3-O-beta-D-galactosyl-sn-glycerol + H2O = long chain acyl-3-O-beta-D-galactosyl-sn-glycerol + a fatty acid + H(+); 1,2-dioctanoyl-3-O-beta-D-galactosyl-sn-glycerol + H2O = octanoyl-3-(beta-D-galactosyl)-sn-glycerol + octanoate + H(+); 1,2-didodecanoyl-3-beta-D-galactosyl-sn-glycerol + H2O = dodecanoyl-3-beta-D-galactosyl-sn-glycerol + dodecanoate + H(+); 1-beta-D-galactosyl-2,3-didodecanoyl-sn-glycerol + H2O = 1-beta-D-galactosyl-dodecanoyl-sn-glycerol + dodecanoate + H(+); a 1,2-diacyl-3-O-[alpha-D-galactosyl-(1->6)-beta-D-galactosyl]-sn-glycerol + H2O = acyl-3-O-[alpha-D-galactosyl-(1->6)-beta-D-galactosyl]-sn-glycerol + a fatty acid + H(+); long chain 1,2-diacyl-3-O-[alpha-D-galactosyl-(1->6)-beta-D-galactosyl]-sn-glycerol + H2O = long chain acyl-3-O-[alpha-D-galactosyl-(1->6)-beta-D-galactosyl]-sn-glycerol + a fatty acid + H(+); 1,2-dioctanoyl-3-O-[alpha-D-galactosyl-(1->6)-beta-D-galactosyl]-sn-glycerol + H2O = octanoyl-3-O-[alpha-D-galactosyl-(1->6)-beta-D-galactosyl]-sn-glycerol + octanoate + H(+); 1,2-didodecanoyl-3-O-[alpha-D-galactosyl-(1->6)-beta-D-galactosyl]-sn-glycerol + H2O = dodecanoyl-3-O-[alpha-D-galactosyl-(1->6)-beta-D-galactosyl]-sn-glycerol + dodecanoate + H(+); a 1,2-diacyl-sn-glycero-3-phosphocholine + H2O = a monoacyl-sn-glycero-3-phosphocholine + a fatty acid + H(+)
- Hormone-sensitive lipase (EC 3.1.1.79, 3.1.1.23), 6 proteins: a diacylglycerol + H2O = a monoacylglycerol + a fatty acid + H(+); a triacylglycerol + H2O = a diacylglycerol + a fatty acid + H(+); a monoacylglycerol + H2O = glycerol + a fatty acid + H(+); Hydrolyzes glycerol monoesters of long-chain fatty acids.; 1,2-di-(9Z-octadecenoyl)-glycerol + (9Z)-octadecenoate + H(+) = 1,2,3-tri-(9Z-octadecenoyl)-glycerol + H2O; 2,3-di-(9Z)-octadecenoyl-sn-glycerol + H2O = 2-(9Z-octadecenoyl)-glycerol + (9Z)-octadecenoate + H(+); cholesteryl (9Z-octadecenoate) + H2O = cholesterol + (9Z)-octadecenoate + H(+); 1,2,3-tri-(9Z-octadecenoyl)-glycerol + H2O = di-(9Z)-octadecenoylglycerol + (9Z)-octadecenoate + H(+); all-trans-retinyl hexadecanoate + H2O = all-trans-retinol + hexadecanoate + H(+); 1,2-di-(9Z-octadecenoyl)-glycerol + H2O = (9Z-octadecenoyl)-glycerol + (9Z)-octadecenoate + H(+); 2-(5Z,8Z,11Z,14Z-eicosatetraenoyl)-glycerol + H2O = glycerol + (5Z,8Z,11Z,14Z)-eicosatetraenoate + H(+); 1-(9Z-octadecenoyl)-glycerol + H2O = glycerol + (9Z)-octadecenoate + H(+); 2-(9Z-octadecenoyl)-glycerol + H2O = glycerol + (9Z)-octadecenoate + H(+); 1-O-hexadecyl-2-acetyl-sn-glycerol + H2O = 1-O-hexadecyl-sn-glycerol + acetate + H(+); 1,2-di-(9Z-octadecenoyl)-sn-glycerol + H2O = (9Z-octadecenoyl)-glycerol + (9Z)-octadecenoate + H(+); 1,3-di-(9Z-octadecenoyl)-glycerol + H2O = 1-(9Z-octadecenoyl)-glycerol + (9Z)-octadecenoate + H(+); 1,2-di-(9Z-octadecenoyl)-glycerol + H2O = 2-(9Z-octadecenoyl)-glycerol + (9Z)-octadecenoate + H(+)
- Patatin-like phospholipase domain-containing protein 2 (EC 3.1.1.3, 3.1.1.4), 4 proteins: a triacylglycerol + H2O = a diacylglycerol + a fatty acid + H(+); a triacylglycerol + H2O = a 1,2-diacylglycerol + a fatty acid + H(+); a triacylglycerol + H2O = a 1,3-diacylglycerol + a fatty acid + H(+); a triacyl-sn-glycerol + H2O = a 1,3-diacyl-sn-glycerol + a fatty acid + H(+); a triacyl-sn-glycerol + H2O = a 2,3-diacyl-sn-glycerol + a fatty acid + H(+); a 1-acylglycerol + a 1,3-diacylglycerol = a triacylglycerol + glycerol; a 1-acylglycerol + a 1,2-diacylglycerol = a triacylglycerol + glycerol; 2 a 1-acylglycerol = a 1,2-diacylglycerol + glycerol; a triacylglycerol + all-trans-retinol = an all-trans-retinyl ester + a diacylglycerol; 1,2-di-(9Z-octadecenoyl)-glycerol + (9Z)-octadecenoate + H(+) = 1,2,3-tri-(9Z-octadecenoyl)-glycerol + H2O; 1,2,3-tri-(9Z-octadecenoyl)-glycerol + H2O = 1,3-di-(9Z-octadecenoyl)-glycerol + (9Z)-octadecenoate + H(+); 1-(9Z-octadecenoyl)-glycerol + 1,3-di-(9Z-octadecenoyl)-glycerol = 1,2,3-tri-(9Z-octadecenoyl)-glycerol + glycerol; 1-(9Z-octadecenoyl)-glycerol + 1,2-di-(9Z-octadecenoyl)-glycerol = 1,2,3-tri-(9Z-octadecenoyl)-glycerol + glycerol; 2 1-(9Z-octadecenoyl)-glycerol = 1,2-di-(9Z-octadecenoyl)-glycerol + glycerol; 1,2,3-tri-(9Z-octadecenoyl)-glycerol + all-trans-retinol = all-trans-retinyl 9Z-octadecenoate + di-(9Z)-octadecenoylglycerol; 1,2,3-tri-(9Z)-hexadecenoylglycerol + H2O = 1,3-di-(9Z)-hexadecenoylglycerol + (9Z)-hexadecenoate + H(+); 1,2,3-tri-(9Z,12Z)-octadecadienoylglycerol + H2O = 1,3-di-(9Z,12Z)-octadecadienoylglycerol + (9Z,12Z)-octadecadienoate + H(+); 1,2,3-tri-(9Z,12Z,15Z)-octadecatrienoylglycerol + H2O = 1,3-di-(9Z,12Z,15Z)-octadecatrienoylglycerol + (9Z,12Z,15Z)-octadecatrienoate + H(+); 1,3-di-(9Z)-octadecenoyl-2-hexadecanoylglycerol + H2O = 1,3-di-(9Z-octadecenoyl)-glycerol + hexadecanoate + H(+); 1,2-di-(9Z)-octadecenoyl-3-hexadecanoyl-sn-glycerol + H2O = 1-(9Z)-octadecenoyl-3-hexadecanoyl-sn-glycerol + (9Z)-octadecenoate + H(+); 1-hexadecanoyl-2,3-di-(9Z)-octadecenoyl-sn-glycerol + H2O = 1-hexadecanoyl-3-(9Z)-octadecenoyl-sn-glycerol + (9Z)-octadecenoate + H(+); 1,2,3-tri-(9Z-octadecenoyl)-glycerol + H2O = 2,3-di-(9Z)-octadecenoyl-sn-glycerol + (9Z)-octadecenoate + H(+); 1,2,3-tri-(9Z)-hexadecenoylglycerol + H2O = 2,3-di-(9Z)-hexadecenoyl-sn-glycerol + (9Z)-hexadecenoate + H(+); 1,2,3-tri-(9Z,12Z)-octadecadienoylglycerol + H2O = 2,3-di-(9Z,12Z)-octadecadienoyl-sn-glycerol + (9Z,12Z)-octadecadienoate + H(+); 1,2,3-tri-(9Z,12Z,15Z)-octadecatrienoylglycerol + H2O = 2,3-di-(9Z,12Z,15Z)-octadecatrienoyl-sn-glycerol + (9Z,12Z,15Z)-octadecatrienoate + H(+); 1,3-di-(9Z)-octadecenoyl-2-hexadecanoylglycerol + H2O = 2-hexadecanoyl-3-(9Z)-octadecenoyl-sn-glycerol + (9Z)-octadecenoate + H(+); 1-hexadecanoyl-2,3-di-(9Z)-octadecenoyl-sn-glycerol + H2O = 2,3-di-(9Z)-octadecenoyl-sn-glycerol + hexadecanoate + H(+); 1,2-di-(9Z)-octadecenoyl-3-hexadecanoyl-sn-glycerol + H2O = 2-(9Z-octadecenoyl)-3-hexadecanoyl-sn-glycerol + (9Z)-octadecenoate + H(+); a 1,2-diacyl-sn-glycero-3-phosphocholine + H2O = a 1-acyl-sn-glycero-3-phosphocholine + a fatty acid + H(+); 1,2,3-tri-(9Z-octadecenoyl)-glycerol + 9-hydroxy-octadecanoate = 9-(9Z-octadecenoyloxy)-octadecanoate + 2,3-di-(9Z)-octadecenoyl-sn-glycerol; 1-hexadecanoyl-2,3-di-(9Z)-octadecenoyl-sn-glycerol + 9-hydroxy-octadecanoate = 9-hexadecanoyloxy-octadecanoate + 2,3-di-(9Z)-octadecenoyl-sn-glycerol; 1,2,3-tri-(10Z)-heptadecenoylglycerol + 9-hydroxy-octadecanoate = 2,3-di-(10Z-heptadecenoyl)-sn-glycerol + 9-(10Z-heptadecenoyloxy)-octadecanoate; 1,2,3-tri-(9Z,12Z)-octadecadienoylglycerol + 9-hydroxy-octadecanoate = 2,3-di-(9Z,12Z)-octadecadienoyl-sn-glycerol + 9-(9Z,12Z-octadecadienoyloxy)-octadecanoate; 1,2,3-tri-(9Z)-hexadecenoylglycerol + 9-hydroxy-octadecanoate = 2,3-di-(9Z)-hexadecenoyl-sn-glycerol + 9-(9Z-hexadecenoyloxy)-octadecanoate; 9-hydroxy-octadecanoate + 1,2-di-(9Z-octadecenoyl)-sn-glycerol = 9-(9Z-octadecenoyloxy)-octadecanoate + 2-(9Z-octadecenoyl)-glycerol; 1-hexadecanoyl-2,3-di-(9Z)-octadecenoyl-sn-glycerol + 9-hydroxy-octadecanoate = 1-hexadecanoyl-3-(9Z)-octadecenoyl-sn-glycerol + 9-(9Z-octadecenoyloxy)-octadecanoate
- Monoglyceride lipase (EC 3.1.1.23), 4 proteins: Hydrolyzes glycerol monoesters of long-chain fatty acids.; a 1-acylglycerol + H2O = glycerol + a fatty acid + H(+); a 2-acylglycerol + H2O = glycerol + a fatty acid + H(+); 1-octanoylglycerol + H2O = octanoate + glycerol + H(+); 2-(5Z,8Z,11Z,14Z-eicosatetraenoyl)-glycerol + H2O = glycerol + (5Z,8Z,11Z,14Z)-eicosatetraenoate + H(+); 1-decanoylglycerol + H2O = decanoate + glycerol + H(+); 1-dodecanoylglycerol + H2O = dodecanoate + glycerol + H(+); 1-tetradecanoylglycerol + H2O = tetradecanoate + glycerol + H(+); 2-hexadecanoylglycerol + H2O = glycerol + hexadecanoate + H(+); 1-(9Z-octadecenoyl)-glycerol + H2O = glycerol + (9Z)-octadecenoate + H(+); 2-(9Z-octadecenoyl)-glycerol + H2O = glycerol + (9Z)-octadecenoate + H(+); 2-(9Z,12Z-octadecadienoyl)-glycerol + H2O = (9Z,12Z)-octadecadienoate + glycerol + H(+); 1-(5Z,8Z,11Z,14Z-eicosatetraenoyl)-glycerol + H2O = glycerol + (5Z,8Z,11Z,14Z)-eicosatetraenoate + H(+); 1-(9Z,12Z-octadecadienoyl)-glycerol + H2O = (9Z,12Z)-octadecadienoate + glycerol + H(+); 1-hexadecanoylglycerol + H2O = glycerol + hexadecanoate + H(+); 1-octadecanoylglycerol + H2O = octadecanoate + glycerol + H(+); prostaglandin E2 1-glyceryl ester + H2O = prostaglandin E2 + glycerol + H(+); prostaglandin D2-1-glycerol ester + H2O = prostaglandin D2 + glycerol + H(+); 2-glyceryl-15-deoxy-Delta(12,14)-prostaglandin J2 + H2O = 15-deoxy-Delta(12,14)-prostaglandin J2 + glycerol + H(+); prostaglandin F2alpha 1-glyceryl ester + H2O = prostaglandin F2alpha + glycerol + H(+)
- Pancreatic lipase-related protein 3 (EC 3.1.1.3), 1 protein: a triacylglycerol + H2O = a diacylglycerol + a fatty acid + H(+)
- Putative monoglyceride lipase (EC 3.1.1.23), 1 protein: Hydrolyzes glycerol monoesters of long-chain fatty acids.
- Patatin-like phospholipase domain-containing protein atgl-1 (EC 3.1.1.3), 1 protein: a triacylglycerol + H2O = a diacylglycerol + a fatty acid + H(+)

Pathway: triacylglycerol degradation (glycerolipid metabolism).
